iSBO_1134: Glycerophospholipid Metabolism (part 1 of 2)
Organism: Shigella boydii Sb227
246 reactions and 23 genes.

reaction | equation | compartment | EC | gene rule | PMID
Acyl-(acyl carrier protein):phosphate acyltransferase (C12:0) | Dodecanoyl-ACP (n-C12:0ACP) + H+ + Phosphate -> Acyl carrier protein + Dodecanoly-phosphate (n-C12:0) | cytosol | - | acpP [SBO_1969] and plsX [SBO_1973] | -
Acyl-phosphate:glycerol-3-phosphate acyltransferase (C12:0) | Dodecanoly-phosphate (n-C12:0) + Glycerol 3-phosphate -> 1-dodecanoyl-sn-glycerol 3-phosphate + H+ + Phosphate | cytosol | - | ygiH [SBO_2915] | -
1-tetradecanoyl-sn-glycerol 3-phosphate O-acyltransferase (n-C12:0) | 1-dodecanoyl-sn-glycerol 3-phosphate + Dodecanoyl-ACP (n-C12:0ACP) -> Acyl carrier protein + 1,2-didodecanoyl-sn-glycerol 3-phosphate | cytosol | 2.3.1.51 | plsC [SBO_2880] | -
CDP-diacylglycerol synthetase (n-C12:0) | CTP + H+ + 1,2-didodecanoyl-sn-glycerol 3-phosphate -> CDP-1,2-didodecanoylglycerol + Diphosphate | cytosol | 2.7.7.41 | cdsA [SBO_0163] | -
CDP-Diacylglycerol pyrophostatase (n-C12:0) | CDP-1,2-didodecanoylglycerol + H2O -> CMP + 2 H+ + 1,2-didodecanoyl-sn-glycerol 3-phosphate | cytosol | 3.6.1.26 | cdh [SBO_3935] | -
Phosphatidate phosphatase (n-C12:0) | H2O + 1,2-didodecanoyl-sn-glycerol 3-phosphate -> 1,2-Diacyl-sn-glycerol (didodecanoyl, n-C12:0) + Phosphate | cytosol | - | pgpB [SBO_1786] | -
Diacylglycerol kinase (n-C12:0) | 1,2-Diacyl-sn-glycerol (didodecanoyl, n-C12:0) + ATP -> ADP + H+ + 1,2-didodecanoyl-sn-glycerol 3-phosphate | cytosol | - | dgkA [SBO_4075] | -
Phosphatidylserine syntase (n-C12:0) | CDP-1,2-didodecanoylglycerol + L-Serine -> CMP + H+ + Phosphatidylserine (didodecanoyl, n-C12:0) | cytosol | 2.7.8.8 | pssA [SBO_2617] | -
Phosphatidylserine decarboxylase (n-C12:0) | H+ + Phosphatidylserine (didodecanoyl, n-C12:0) -> CO2 + Phosphatidylethanolamine (didodecanoyl, n-C12:0) | cytosol | 4.1.1.65 | psd [SBO_4297] | -
Phosphatidylglycerol synthase (n-C12:0) | CDP-1,2-didodecanoylglycerol + Glycerol 3-phosphate -> CMP + H+ + Phosphatidylglycerophosphate (didodecanoyl, n-C12:0) | cytosol | 2.7.8.5 | pgsA [SBO_1094] | -
Phosphatidylglycerol phosphate phosphatase (n-C14:0) | H2O + Phosphatidylglycerophosphate (didodecanoyl, n-C12:0) -> Phosphatidylglycerol (didodecanoyl, n-C12:0) + Phosphate | cytosol | 3.1.3.27 | pgpB [SBO_1786] or pgpA [SBO_0312] | -
Lysophospholipase L2 (acyltransferase, 2-acyl-glycerophosphoethanolamine, n-C12:0) | 2-Acyl-sn-glycero-3-phosphoethanolamine (n-C12:0) + Phosphatidylglycerol (didodecanoyl, n-C12:0) -> Acyl phosphatidylglycerol (n-C12:0) + Sn-Glycero-3-phosphoethanolamine | cytosol | - | pldB [SBO_3837] | -
Glycerophosphodiester phosphodiesterase (Glycerophosphoethanolamine) | Sn-Glycero-3-phosphoethanolamine + H2O -> Ethanolamine + Glycerol 3-phosphate + H+ | cytosol | 3.1.4.46, 3.1.4.2 | ugpQ [SBO_3445] | -
Acyl-phosphate:glycerol-3-phosphate acyltransferase (C14:0) | Glycerol 3-phosphate + Tetradecanoyl-phosphate (n-C14:0) -> 1-tetradecanoyl-sn-glycerol 3-phosphate + H+ + Phosphate | cytosol | - | ygiH [SBO_2915] | -
1-tetradecanoyl-sn-glycerol 3-phosphate O-acyltransferase (n-C14:0) | 1-tetradecanoyl-sn-glycerol 3-phosphate + Myristoyl-ACP (n-C14:0ACP) -> Acyl carrier protein + 1,2-ditetradecanoyl-sn-glycerol 3-phosphate | cytosol | 2.3.1.51 | plsC [SBO_2880] | -
CDP-diacylglycerol synthetase (n-C14:0) | CTP + H+ + 1,2-ditetradecanoyl-sn-glycerol 3-phosphate -> CDP-1,2-ditetradecanoylglycerol + Diphosphate | cytosol | 2.7.7.41 | cdsA [SBO_0163] | -
CDP-Diacylglycerol pyrophostatase (n-C14:0) | CDP-1,2-ditetradecanoylglycerol + H2O -> CMP + 2 H+ + 1,2-ditetradecanoyl-sn-glycerol 3-phosphate | cytosol | 3.6.1.26 | cdh [SBO_3935] | -
Phosphatidate phosphatase (n-C14:0) | H2O + 1,2-ditetradecanoyl-sn-glycerol 3-phosphate -> 1,2-Diacyl-sn-glycerol (ditetradecanoyl, n-C14:0) + Phosphate | cytosol | - | pgpB [SBO_1786] | -
Diacylglycerol kinase (n-C14:0) | 1,2-Diacyl-sn-glycerol (ditetradecanoyl, n-C14:0) + ATP -> ADP + H+ + 1,2-ditetradecanoyl-sn-glycerol 3-phosphate | cytosol | - | dgkA [SBO_4075] | -
Phosphatidylglycerol synthase (n-C14:0) | CDP-1,2-ditetradecanoylglycerol + Glycerol 3-phosphate -> CMP + H+ + Phosphatidylglycerophosphate (ditetradecanoyl, n-C14:0) | cytosol | - | pgsA [SBO_1094] | -
Phosphatidylglycerol phosphate phosphatase (n-C14:0) | H2O + Phosphatidylglycerophosphate (ditetradecanoyl, n-C14:0) -> Phosphatidylglycerol (ditetradecanoyl, n-C14:0) + Phosphate | cytosol | - | pgpB [SBO_1786] or pgpA [SBO_0312] | -
Lysophospholipase L2 (acyltransferase, 2-acyl-glycerophosphoethanolamine, n-C14:0) | 2-Acyl-sn-glycero-3-phosphoethanolamine (n-C14:0) + Phosphatidylglycerol (ditetradecanoyl, n-C14:0) -> Acyl phosphatidylglycerol (n-C14:0) + Sn-Glycero-3-phosphoethanolamine | cytosol | - | pldB [SBO_3837] | -
Lysophospholipase L2 (acyltransferase, 2-acyl-glycerophosphoglycerol, n-C14:0) | 2-Acyl-sn-glycero-3-phosphoglycerol (n-C14:0) + Phosphatidylglycerol (ditetradecanoyl, n-C14:0) -> Acyl phosphatidylglycerol (n-C14:0) + Glycerophosphoglycerol | cytosol | - | pldB [SBO_3837] | -
Glycerophosphodiester phosphodiesterase (Glycerophosphoglycerol) | Glycerophosphoglycerol + H2O -> Glycerol 3-phosphate + Glycerol + H+ | cytosol | 3.1.4.46 | ugpQ [SBO_3445] | -
Acyl-phosphate:glycerol-3-phosphate acyltransferase (C14:1) | Glycerol 3-phosphate + Tetradecanoyl-phosphate (n-C14:1) -> 1-tetradec-7-enoyl-sn-glycerol 3-phosphate + H+ + Phosphate | cytosol | - | ygiH [SBO_2915] | -
1-tetradec-7-enoyl-sn-glycerol 3-phosphate O-acyltransferase (n-C14:1) | 1-tetradec-7-enoyl-sn-glycerol 3-phosphate + Cis-tetradec-7-enoyl-[acyl-carrier protein] (n-C14:1) -> Acyl carrier protein + 1,2-ditetradec-7-enoyl-sn-glycerol 3-phosphate | cytosol | 2.3.1.51 | plsC [SBO_2880] | -
CDP-diacylglycerol synthetase (n-C14:1) | CTP + H+ + 1,2-ditetradec-7-enoyl-sn-glycerol 3-phosphate -> CDP-1,2-ditetradec-7-enoylglycerol + Diphosphate | cytosol | 2.7.7.41 | cdsA [SBO_0163] | -
CDP-Diacylglycerol pyrophostatase (n-C14:1) | CDP-1,2-ditetradec-7-enoylglycerol + H2O -> CMP + 2 H+ + 1,2-ditetradec-7-enoyl-sn-glycerol 3-phosphate | cytosol | 3.6.1.26 | cdh [SBO_3935] | -
Phosphatidate phosphatase (n-C14:1) | H2O + 1,2-ditetradec-7-enoyl-sn-glycerol 3-phosphate -> 1,2-Diacyl-sn-glycerol (ditetradec-7-enoyl, n-C14:1) + Phosphate | cytosol | - | pgpB [SBO_1786] | -
Diacylglycerol kinase (n-C14:1) | 1,2-Diacyl-sn-glycerol (ditetradec-7-enoyl, n-C14:1) + ATP -> ADP + H+ + 1,2-ditetradec-7-enoyl-sn-glycerol 3-phosphate | cytosol | - | dgkA [SBO_4075] | -
Phosphatidylglycerol synthase (n-C14:1) | CDP-1,2-ditetradec-7-enoylglycerol + Glycerol 3-phosphate -> CMP + H+ + Phosphatidylglycerophosphate (ditetradec-7-enoyl, n-C14:1) | cytosol | - | pgsA [SBO_1094] | -
Phosphatidylglycerol phosphate phosphatase (n-C14:1) | H2O + Phosphatidylglycerophosphate (ditetradec-7-enoyl, n-C14:1) -> Phosphatidylglycerol (ditetradec-7-enoyl, n-C14:1) + Phosphate | cytosol | - | pgpB [SBO_1786] or pgpA [SBO_0312] | -
Lysophospholipase L2 (acyltransferase, 2-acyl-glycerophosphoethanolamine, n-C14:1) | 2-Acyl-sn-glycero-3-phosphoethanolamine (n-C14:1) + Phosphatidylglycerol (ditetradec-7-enoyl, n-C14:1) -> Acyl phosphatidylglycerol (n-C14:1) + Sn-Glycero-3-phosphoethanolamine | cytosol | - | pldB [SBO_3837] | -
Lysophospholipase L2 (acyltransferase, 2-acyl-glycerophosphoglycerol, n-C14:1) | 2-Acyl-sn-glycero-3-phosphoglycerol (n-C14:1) + Phosphatidylglycerol (ditetradec-7-enoyl, n-C14:1) -> Acyl phosphatidylglycerol (n-C14:1) + Glycerophosphoglycerol | cytosol | - | pldB [SBO_3837] | -
Phosphatidylserine syntase (n-C14:1) | CDP-1,2-ditetradec-7-enoylglycerol + L-Serine -> CMP + H+ + Phosphatidylserine (ditetradec-7-enoyl, n-C14:1) | cytosol | - | pssA [SBO_2617] | -
Phosphatidylserine decarboxylase (n-C14:1) | H+ + Phosphatidylserine (ditetradec-7-enoyl, n-C14:1) -> CO2 + Phosphatidylethanolamine (ditetradec-7-enoyl, n-C14:1) | cytosol | - | psd [SBO_4297] | -
Acyl-phosphate:glycerol-3-phosphate acyltransferase (C16:0) | Glycerol 3-phosphate + Hexadecanoyl-phosphate (n-C16:0) -> 1-hexadecanoyl-sn-glycerol 3-phosphate + H+ + Phosphate | cytosol | - | ygiH [SBO_2915] | -
1-hexadecanoyl-sn-glycerol 3-phosphate O-acyltransferase (n-C16:0) | 1-hexadecanoyl-sn-glycerol 3-phosphate + Palmitoyl-ACP (n-C16:0ACP) -> Acyl carrier protein + 1,2-dihexadecanoyl-sn-glycerol 3-phosphate | cytosol | 2.3.1.51 | plsC [SBO_2880] | -
CDP-diacylglycerol synthetase (n-C16:0) | CTP + H+ + 1,2-dihexadecanoyl-sn-glycerol 3-phosphate -> CDP-1,2-dihexadecanoylglycerol + Diphosphate | cytosol | 2.7.7.41 | cdsA [SBO_0163] | -
CDP-Diacylglycerol pyrophostatase (n-C16:0) | CDP-1,2-dihexadecanoylglycerol + H2O -> CMP + 2 H+ + 1,2-dihexadecanoyl-sn-glycerol 3-phosphate | cytosol | 3.6.1.26 | cdh [SBO_3935] | -
Phosphatidate phosphatase (n-C16:0) | H2O + 1,2-dihexadecanoyl-sn-glycerol 3-phosphate -> 1,2-Diacyl-sn-glycerol (dihexadecanoyl, n-C16:0) + Phosphate | cytosol | 3.1.3.4 | pgpB [SBO_1786] | -
Diacylglycerol kinase (n-C16:0) | 1,2-Diacyl-sn-glycerol (dihexadecanoyl, n-C16:0) + ATP -> ADP + H+ + 1,2-dihexadecanoyl-sn-glycerol 3-phosphate | cytosol | 2.7.1.107 | dgkA [SBO_4075] | -
Phosphatidylglycerol synthase (n-C16:0) | CDP-1,2-dihexadecanoylglycerol + Glycerol 3-phosphate -> CMP + H+ + Phosphatidylglycerophosphate (dihexadecanoyl, n-C16:0) | cytosol | 2.7.8.5 | pgsA [SBO_1094] | -
Phosphatidylglycerol phosphate phosphatase (n-C16:0) | H2O + Phosphatidylglycerophosphate (dihexadecanoyl, n-C16:0) -> Phosphatidylglycerol (dihexadecanoyl, n-C16:0) + Phosphate | cytosol | 3.1.3.27 | pgpA [SBO_0312] or pgpB [SBO_1786] | -
Lysophospholipase L2 (acyltransferase, 2-acyl-glycerophosphoethanolamine, n-C16:0) | 2-Acyl-sn-glycero-3-phosphoethanolamine (n-C16:0) + Phosphatidylglycerol (dihexadecanoyl, n-C16:0) -> Acyl phosphatidylglycerol (n-C16:0) + Sn-Glycero-3-phosphoethanolamine | cytosol | - | pldB [SBO_3837] | -
Lysophospholipase L2 (acyltransferase, 2-acyl-glycerophosphoglycerol, n-C16:0) | 2-Acyl-sn-glycero-3-phosphoglycerol (n-C16:0) + Phosphatidylglycerol (dihexadecanoyl, n-C16:0) -> Acyl phosphatidylglycerol (n-C16:0) + Glycerophosphoglycerol | cytosol | - | pldB [SBO_3837] | -
Phosphatidylserine syntase (n-C16:0) | CDP-1,2-dihexadecanoylglycerol + L-Serine -> CMP + H+ + Phosphatidylserine (dihexadecanoyl, n-C16:0) | cytosol | 2.7.8.8 | pssA [SBO_2617] | -
Phosphatidylserine decarboxylase (n-C16:0) | H+ + Phosphatidylserine (dihexadecanoyl, n-C16:0) -> CO2 + Phosphatidylethanolamine (dihexadecanoyl, n-C16:0) | cytosol | 4.1.1.65 | psd [SBO_4297] | -
Acyl-phosphate:glycerol-3-phosphate acyltransferase (C16:1) | Glycerol 3-phosphate + Hexadecanoyl-phosphate (n-C16:1) -> 1-hexadec-9-enoyl-sn-glycerol 3-phosphate + H+ + Phosphate | cytosol | - | ygiH [SBO_2915] | -
1-hexadec-7-enoyl-sn-glycerol 3-phosphate O-acyltransferase (n-C16:1) | 1-hexadec-9-enoyl-sn-glycerol 3-phosphate + Cis-hexadec-9-enoyl-[acyl-carrier protein] (n-C16:1) -> Acyl carrier protein + 1,2-dihexadec-9-enoyl-sn-glycerol 3-phosphate | cytosol | 2.3.1.51 | plsC [SBO_2880] | -
CDP-diacylglycerol synthetase (n-C16:1) | CTP + H+ + 1,2-dihexadec-9-enoyl-sn-glycerol 3-phosphate -> CDP-1,2-dihexadec-9-enoylglycerol + Diphosphate | cytosol | 2.7.7.41 | cdsA [SBO_0163] | -
CDP-Diacylglycerol pyrophostatase (n-C16:1) | CDP-1,2-dihexadec-9-enoylglycerol + H2O -> CMP + 2 H+ + 1,2-dihexadec-9-enoyl-sn-glycerol 3-phosphate | cytosol | 3.6.1.26 | cdh [SBO_3935] | -
Phosphatidate phosphatase (n-C16:1) | H2O + 1,2-dihexadec-9-enoyl-sn-glycerol 3-phosphate -> 1,2-Diacyl-sn-glycerol (dihexadec-9-enoyl, n-C16:1) + Phosphate | cytosol | - | pgpB [SBO_1786] | -
Diacylglycerol kinase (n-C16:1) | 1,2-Diacyl-sn-glycerol (dihexadec-9-enoyl, n-C16:1) + ATP -> ADP + H+ + 1,2-dihexadec-9-enoyl-sn-glycerol 3-phosphate | cytosol | - | dgkA [SBO_4075] | -
Phosphatidylglycerol synthase (n-C16:1) | CDP-1,2-dihexadec-9-enoylglycerol + Glycerol 3-phosphate -> CMP + H+ + Phosphatidylglycerophosphate (dihexadec-9-enoyl, n-C16:1) | cytosol | 2.7.8.5 | pgsA [SBO_1094] | -
Phosphatidylglycerol phosphate phosphatase (n-C16:1) | H2O + Phosphatidylglycerophosphate (dihexadec-9-enoyl, n-C16:1) -> Phosphatidylglycerol (dihexadec-9-enoyl, n-C16:1) + Phosphate | cytosol | 3.1.3.27 | pgpB [SBO_1786] or pgpA [SBO_0312] | -
Cyclopropane fatty acid synthase (Phosphatidylglycerol, n-C16:0) | 2 S-Adenosyl-L-methionine + Phosphatidylglycerol (dihexadec-9-enoyl, n-C16:1) -> 2 S-Adenosyl-L-homocysteine + Cyclopropane phosphatidylglycerol (dihexadec-9,10-cyclo-anoyl, n-C16:0 cyclo) + 2 H+ | cytosol | 2.1.1.79 | cfa [SBO_1470] | -
Lysophospholipase L2 (acyltransferase, 2-acyl-glycerophosphoethanolamine, n-C16:1) | 2-Acyl-sn-glycero-3-phosphoethanolamine (n-C16:1) + Phosphatidylglycerol (dihexadec-9-enoyl, n-C16:1) -> Acyl phosphatidylglycerol (n-C16:1) + Sn-Glycero-3-phosphoethanolamine | cytosol | - | pldB [SBO_3837] | -
Lysophospholipase L2 (acyltransferase, 2-acyl-glycerophosphoglycerol, n-C16:1) | 2-Acyl-sn-glycero-3-phosphoglycerol (n-C16:1) + Phosphatidylglycerol (dihexadec-9-enoyl, n-C16:1) -> Acyl phosphatidylglycerol (n-C16:1) + Glycerophosphoglycerol | cytosol | - | pldB [SBO_3837] | -
Phosphatidylserine syntase (n-C16:1) | CDP-1,2-dihexadec-9-enoylglycerol + L-Serine -> CMP + H+ + Phosphatidylserine (dihexadec-9-enoyl, n-C16:1) | cytosol | 2.7.8.8 | pssA [SBO_2617] | -
Phosphatidylserine decarboxylase (n-C16:1) | H+ + Phosphatidylserine (dihexadec-9-enoyl, n-C16:1) -> CO2 + Phosphatidylethanolamine (dihexadec-9enoyl, n-C16:1) | cytosol | 4.1.1.65 | psd [SBO_4297] | -
Cyclopropane fatty acid synthase (Phosphatidylethanolamine, n-C16:0) | 2 S-Adenosyl-L-methionine + Phosphatidylethanolamine (dihexadec-9enoyl, n-C16:1) -> 2 S-Adenosyl-L-homocysteine + Cyclopropane phosphatidylethanolamine (dihexadec-9,10-cyclo-anoyl, n-C16:0 cyclo) + 2 H+ | cytosol | 2.1.1.79 | cfa [SBO_1470] | -
Acyl-phosphate:glycerol-3-phosphate acyltransferase (C18:0) | Glycerol 3-phosphate + Octadecanoyl-phosphate (n-C18:0) -> 1-octadecanoyl-sn-glycerol 3-phosphate + H+ + Phosphate | cytosol | - | ygiH [SBO_2915] | -
1-octadecanoyl-sn-glycerol 3-phosphate O-acyltransferase (n-C18:0) | 1-octadecanoyl-sn-glycerol 3-phosphate + Octadecanoyl-ACP (n-C18:0ACP) -> Acyl carrier protein + 1,2-dioctadecanoyl-sn-glycerol 3-phosphate | cytosol | 2.3.1.51 | plsC [SBO_2880] | -
CDP-diacylglycerol synthetase (n-C18:0) | CTP + H+ + 1,2-dioctadecanoyl-sn-glycerol 3-phosphate -> CDP-1,2-dioctadecanoylglycerol + Diphosphate | cytosol | 2.7.7.41 | cdsA [SBO_0163] | -
CDP-Diacylglycerol pyrophostatase (n-C18:0) | CDP-1,2-dioctadecanoylglycerol + H2O -> CMP + 2 H+ + 1,2-dioctadecanoyl-sn-glycerol 3-phosphate | cytosol | 3.6.1.26 | cdh [SBO_3935] | -
Phosphatidate phosphatase (n-C18:0) | H2O + 1,2-dioctadecanoyl-sn-glycerol 3-phosphate -> 1,2-Diacyl-sn-glycerol (dioctadecanoyl, n-C18:0) + Phosphate | cytosol | - | pgpB [SBO_1786] | -
Diacylglycerol kinase (n-C18:0) | 1,2-Diacyl-sn-glycerol (dioctadecanoyl, n-C18:0) + ATP -> ADP + H+ + 1,2-dioctadecanoyl-sn-glycerol 3-phosphate | cytosol | - | dgkA [SBO_4075] | -
Phosphatidylglycerol synthase (n-C18:0) | CDP-1,2-dioctadecanoylglycerol + Glycerol 3-phosphate -> CMP + H+ + Phosphatidylglycerophosphate (dioctadecanoyl, n-C18:0) | cytosol | 2.7.8.5 | pgsA [SBO_1094] | -
Phosphatidylglycerol phosphate phosphatase (n-C18:0) | H2O + Phosphatidylglycerophosphate (dioctadecanoyl, n-C18:0) -> Phosphatidylglycerol (dioctadecanoyl, n-C18:0) + Phosphate | cytosol | 3.1.3.27 | pgpA [SBO_0312] or pgpB [SBO_1786] | -
Lysophospholipase L2 (acyltransferase, 2-acyl-glycerophosphoethanolamine, n-C18:0) | 2-Acyl-sn-glycero-3-phosphoethanolamine (n-C18:0) + Phosphatidylglycerol (dioctadecanoyl, n-C18:0) -> Acyl phosphatidylglycerol (n-C18:0) + Sn-Glycero-3-phosphoethanolamine | cytosol | - | pldB [SBO_3837] | -
Lysophospholipase L2 (acyltransferase, 2-acyl-glycerophosphoglycerol, n-C18:0) | 2-Acyl-sn-glycero-3-phosphoglycerol (n-C18:0) + Phosphatidylglycerol (dioctadecanoyl, n-C18:0) -> Acyl phosphatidylglycerol (n-C18:0) + Glycerophosphoglycerol | cytosol | - | pldB [SBO_3837] | -
Phosphatidylserine syntase (n-C18:0) | CDP-1,2-dioctadecanoylglycerol + L-Serine -> CMP + H+ + Phosphatidylserine (dioctadecanoyl, n-C18:0) | cytosol | 2.7.8.8 | pssA [SBO_2617] | -
Phosphatidylserine decarboxylase (n-C18:0) | H+ + Phosphatidylserine (dioctadecanoyl, n-C18:0) -> CO2 + Phosphatidylethanolamine (dioctadecanoyl, n-C18:0) | cytosol | 4.1.1.65 | psd [SBO_4297] | -
Acyl-phosphate:glycerol-3-phosphate acyltransferase (C18:1) | Glycerol 3-phosphate + Octadecanoyl-phosphate (n-C18:1) -> 1-octadec-11-enoyl-sn-glycerol 3-phosphate + H+ + Phosphate | cytosol | - | ygiH [SBO_2915] | -
1-octadec-7-enoyl-sn-glycerol 3-phosphate O-acyltransferase (n-C18:1) | 1-octadec-11-enoyl-sn-glycerol 3-phosphate + Cis-octadec-11-enoyl-[acyl-carrier protein] (n-C18:1) -> Acyl carrier protein + 1,2-dioctadec-11-enoyl-sn-glycerol 3-phosphate | cytosol | 2.3.1.51 | plsC [SBO_2880] | -
CDP-diacylglycerol synthetase (n-C18:1) | CTP + H+ + 1,2-dioctadec-11-enoyl-sn-glycerol 3-phosphate -> CDP-1,2-dioctadec-11-enoylglycerol + Diphosphate | cytosol | 2.7.7.41 | cdsA [SBO_0163] | -
CDP-Diacylglycerol pyrophostatase (n-C18:1) | CDP-1,2-dioctadec-11-enoylglycerol + H2O -> CMP + 2 H+ + 1,2-dioctadec-11-enoyl-sn-glycerol 3-phosphate | cytosol | 3.6.1.26 | cdh [SBO_3935] | -
Phosphatidate phosphatase (n-C18:1) | H2O + 1,2-dioctadec-11-enoyl-sn-glycerol 3-phosphate -> 1,2-Diacyl-sn-glycerol (dioctadec-11-enoyl, n-C18:1) + Phosphate | cytosol | - | pgpB [SBO_1786] | -
Diacylglycerol kinase (n-C18:1) | 1,2-Diacyl-sn-glycerol (dioctadec-11-enoyl, n-C18:1) + ATP -> ADP + H+ + 1,2-dioctadec-11-enoyl-sn-glycerol 3-phosphate | cytosol | - | dgkA [SBO_4075] | -
Phosphatidylglycerol synthase (n-C18:1) | CDP-1,2-dioctadec-11-enoylglycerol + Glycerol 3-phosphate -> CMP + H+ + Phosphatidylglycerophosphate (dioctadec-11-enoyl, n-C18:1) | cytosol | 2.7.8.5 | pgsA [SBO_1094] | -
Phosphatidylglycerol phosphate phosphatase (n-C18:1) | H2O + Phosphatidylglycerophosphate (dioctadec-11-enoyl, n-C18:1) -> Phosphatidylglycerol (dioctadec-11-enoyl, n-C18:1) + Phosphate | cytosol | 3.1.3.27 | pgpB [SBO_1786] or pgpA [SBO_0312] | -
Cyclopropane fatty acid synthase (Phosphatidylglycerol, n-C18:0) | 2 S-Adenosyl-L-methionine + Phosphatidylglycerol (dioctadec-11-enoyl, n-C18:1) -> 2 S-Adenosyl-L-homocysteine + Cyclopropane phosphatidylglycerol (dioctadec-11,12-cyclo-anoyl, n-C18:0 cyclo) + 2 H+ | cytosol | 2.1.1.79 | cfa [SBO_1470] | -
Lysophospholipase L2 (acyltransferase, 2-acyl-glycerophosphoethanolamine, n-C18:1) | 2-Acyl-sn-glycero-3-phosphoethanolamine (n-C18:1) + Phosphatidylglycerol (dioctadec-11-enoyl, n-C18:1) -> Acyl phosphatidylglycerol (n-C18:1) + Sn-Glycero-3-phosphoethanolamine | cytosol | - | pldB [SBO_3837] | -
Lysophospholipase L2 (acyltransferase, 2-acyl-glycerophosphoglycerol, n-C18:1) | 2-Acyl-sn-glycero-3-phosphoglycerol (n-C18:1) + Phosphatidylglycerol (dioctadec-11-enoyl, n-C18:1) -> Acyl phosphatidylglycerol (n-C18:1) + Glycerophosphoglycerol | cytosol | - | pldB [SBO_3837] | -
Phosphatidylserine syntase (n-C18:1) | CDP-1,2-dioctadec-11-enoylglycerol + L-Serine -> CMP + H+ + Phosphatidylserine (dioctadec-11-enoyl, n-C18:1) | cytosol | 2.7.8.8 | pssA [SBO_2617] | -
Phosphatidylserine decarboxylase (n-C18:1) | H+ + Phosphatidylserine (dioctadec-11-enoyl, n-C18:1) -> CO2 + Phosphatidylethanolamine (dioctadec-11-enoyl, n-C18:1) | cytosol | 4.1.1.65 | psd [SBO_4297] | -
Cyclopropane fatty acid synthase (Phosphatidylethanolamine, n-C18:0) | 2 S-Adenosyl-L-methionine + Phosphatidylethanolamine (dioctadec-11-enoyl, n-C18:1) -> 2 S-Adenosyl-L-homocysteine + Cyclopropane phosphatidylethanolamine (dioctadec-11,12-cyclo-anoyl, n-C18:0 cyclo) + 2 H+ | cytosol | 2.1.1.79 | cfa [SBO_1470] | -
Glycerol-3-phosphate acyltransferase (C12:0) | Dodecanoyl-ACP (n-C12:0ACP) + Glycerol 3-phosphate -> 1-dodecanoyl-sn-glycerol 3-phosphate + Acyl carrier protein | cytosol | 2.3.1.15 | acpP [SBO_1969] and plsB [SBO_4076] | -
Glycerol-3-phosphate acyltransferase (C14:0) | Glycerol 3-phosphate + Myristoyl-ACP (n-C14:0ACP) -> 1-tetradecanoyl-sn-glycerol 3-phosphate + Acyl carrier protein | cytosol | 2.3.1.15 | acpP [SBO_1969] and plsB [SBO_4076] | -
Glycerol-3-phosphate acyltransferase (C14:1) | Glycerol 3-phosphate + Cis-tetradec-7-enoyl-[acyl-carrier protein] (n-C14:1) -> 1-tetradec-7-enoyl-sn-glycerol 3-phosphate + Acyl carrier protein | cytosol | 2.3.1.15 | acpP [SBO_1969] and plsB [SBO_4076] | -
Glycerol-3-phosphate acyltransferase (C16:0) | Glycerol 3-phosphate + Palmitoyl-ACP (n-C16:0ACP) -> 1-hexadecanoyl-sn-glycerol 3-phosphate + Acyl carrier protein | cytosol | 2.3.1.15 | acpP [SBO_1969] and plsB [SBO_4076] | -
Glycerol-3-phosphate acyltransferase (C16:1) | Glycerol 3-phosphate + Cis-hexadec-9-enoyl-[acyl-carrier protein] (n-C16:1) -> 1-hexadec-9-enoyl-sn-glycerol 3-phosphate + Acyl carrier protein | cytosol | 2.3.1.15 | acpP [SBO_1969] and plsB [SBO_4076] | -
Glycerol-3-phosphate acyltransferase (C18:0) | Glycerol 3-phosphate + Octadecanoyl-ACP (n-C18:0ACP) -> 1-octadecanoyl-sn-glycerol 3-phosphate + Acyl carrier protein | cytosol | 2.3.1.15 | acpP [SBO_1969] and plsB [SBO_4076] | -
Glycerol-3-phosphate acyltransferase (C18:1) | Glycerol 3-phosphate + Cis-octadec-11-enoyl-[acyl-carrier protein] (n-C18:1) -> 1-octadec-11-enoyl-sn-glycerol 3-phosphate + Acyl carrier protein | cytosol | 2.3.1.15 | acpP [SBO_1969] and plsB [SBO_4076] | -
Phosphatidylserine syntase (n-C14:0) | CDP-1,2-ditetradecanoylglycerol + L-Serine -> CMP + H+ + Phosphatidylserine (ditetradecanoyl, n-C14:0) | cytosol | - | pssA [SBO_2617] | -
Phosphatidylserine decarboxylase (n-C14:0) | H+ + Phosphatidylserine (ditetradecanoyl, n-C14:0) -> CO2 + Phosphatidylethanolamine (ditetradecanoyl, n-C14:0) | cytosol | - | psd [SBO_4297] | -
Lysophospholipase L2 (acyltransferase, 2-acyl-glycerophosphoglycerol, n-C12:0) | 2-Acyl-sn-glycero-3-phosphoglycerol (n-C12:0) + Phosphatidylglycerol (didodecanoyl, n-C12:0) -> Acyl phosphatidylglycerol (n-C12:0) + Glycerophosphoglycerol | cytosol | - | pldB [SBO_3837] | -
Acylphosphatase (C12:0) | Dodecanoly-phosphate (n-C12:0) + H2O -> Dodecanoate (n-C12:0) + 2 H+ + Phosphate | cytosol | - | SBO_2263 | -
2-acyl-glycerophospho-ethanolamine acyltransferase (n-C12:0) | 2-Acyl-sn-glycero-3-phosphoethanolamine (n-C12:0) + ATP + Dodecanoate (n-C12:0) -> AMP + Phosphatidylethanolamine (didodecanoyl, n-C12:0) + Diphosphate | cytosol | - | aas [SBO_2728] | -
2-acyl-glycerophospho-glycerol acyltransferase (n-C12:0) | 2-Acyl-sn-glycero-3-phosphoglycerol (n-C12:0) + ATP + Dodecanoate (n-C12:0) -> AMP + Phosphatidylglycerol (didodecanoyl, n-C12:0) + Diphosphate | cytosol | - | aas [SBO_2728] | -
Acyl-(acyl carrier protein):phosphate acyltransferase (C14:0) | H+ + Myristoyl-ACP (n-C14:0ACP) + Phosphate -> Acyl carrier protein + Tetradecanoyl-phosphate (n-C14:0) | cytosol | - | acpP [SBO_1969] and plsX [SBO_1973] | -
Acylphosphatase (C14:0) | H2O + Tetradecanoyl-phosphate (n-C14:0) -> 2 H+ + Phosphate + Tetradecanoate (n-C14:0) | cytosol | - | SBO_2263 | -
2-acyl-glycerophospho-ethanolamine acyltransferase (n-C14:0) | 2-Acyl-sn-glycero-3-phosphoethanolamine (n-C14:0) + ATP + Tetradecanoate (n-C14:0) -> AMP + Phosphatidylethanolamine (ditetradecanoyl, n-C14:0) + Diphosphate | cytosol | - | aas [SBO_2728] | -
2-acyl-glycerophospho-glycerol acyltransferase (n-C14:0) | 2-Acyl-sn-glycero-3-phosphoglycerol (n-C14:0) + ATP + Tetradecanoate (n-C14:0) -> AMP + Phosphatidylglycerol (ditetradecanoyl, n-C14:0) + Diphosphate | cytosol | - | aas [SBO_2728] | -
Acyl-(acyl carrier protein):phosphate acyltransferase (C14:1) | H+ + Phosphate + Cis-tetradec-7-enoyl-[acyl-carrier protein] (n-C14:1) -> Acyl carrier protein + Tetradecanoyl-phosphate (n-C14:1) | cytosol | - | acpP [SBO_1969] and plsX [SBO_1973] | -
Acylphosphatase (C14:1) | H2O + Tetradecanoyl-phosphate (n-C14:1) -> 2 H+ + Phosphate + Tetradecenoate (n-C14:1) | cytosol | - | SBO_2263 | -
2-acyl-glycerophospho-ethanolamine acyltransferase (n-C14:1) | 2-Acyl-sn-glycero-3-phosphoethanolamine (n-C14:1) + ATP + Tetradecenoate (n-C14:1) -> AMP + Phosphatidylethanolamine (ditetradec-7-enoyl, n-C14:1) + Diphosphate | cytosol | - | aas [SBO_2728] | -
2-acyl-glycerophospho-glycerol acyltransferase (n-C14:1) | 2-Acyl-sn-glycero-3-phosphoglycerol (n-C14:1) + ATP + Tetradecenoate (n-C14:1) -> AMP + Phosphatidylglycerol (ditetradec-7-enoyl, n-C14:1) + Diphosphate | cytosol | - | aas [SBO_2728] | -
Acyl-(acyl carrier protein):phosphate acyltransferase (C16:0) | H+ + Palmitoyl-ACP (n-C16:0ACP) + Phosphate -> Acyl carrier protein + Hexadecanoyl-phosphate (n-C16:0) | cytosol | - | acpP [SBO_1969] and plsX [SBO_1973] | -
Acylphosphatase (C16:0) | H2O + Hexadecanoyl-phosphate (n-C16:0) -> 2 H+ + Hexadecanoate (n-C16:0) + Phosphate | cytosol | - | SBO_2263 | -
2-acyl-glycerophospho-ethanolamine acyltransferase (n-C16:0) | 2-Acyl-sn-glycero-3-phosphoethanolamine (n-C16:0) + ATP + Hexadecanoate (n-C16:0) -> AMP + Phosphatidylethanolamine (dihexadecanoyl, n-C16:0) + Diphosphate | cytosol | 2.3.1.40 | aas [SBO_2728] | -
2-acyl-glycerophospho-glycerol acyltransferase (n-C16:0) | 2-Acyl-sn-glycero-3-phosphoglycerol (n-C16:0) + ATP + Hexadecanoate (n-C16:0) -> AMP + Phosphatidylglycerol (dihexadecanoyl, n-C16:0) + Diphosphate | cytosol | - | aas [SBO_2728] | -
Acyl-(acyl carrier protein):phosphate acyltransferase (C16:1) | H+ + Cis-hexadec-9-enoyl-[acyl-carrier protein] (n-C16:1) + Phosphate -> Acyl carrier protein + Hexadecanoyl-phosphate (n-C16:1) | cytosol | - | acpP [SBO_1969] and plsX [SBO_1973] | -
Acylphosphatase (C16:1) | H2O + Hexadecanoyl-phosphate (n-C16:1) -> 2 H+ + Hexadecenoate (n-C16:1) + Phosphate | cytosol | - | SBO_2263 | -
2-acyl-glycerophospho-ethanolamine acyltransferase (n-C16:1) | 2-Acyl-sn-glycero-3-phosphoethanolamine (n-C16:1) + ATP + Hexadecenoate (n-C16:1) -> AMP + Phosphatidylethanolamine (dihexadec-9enoyl, n-C16:1) + Diphosphate | cytosol | - | aas [SBO_2728] | -
2-acyl-glycerophospho-glycerol acyltransferase (n-C16:1) | 2-Acyl-sn-glycero-3-phosphoglycerol (n-C16:1) + ATP + Hexadecenoate (n-C16:1) -> AMP + Phosphatidylglycerol (dihexadec-9-enoyl, n-C16:1) + Diphosphate | cytosol | - | aas [SBO_2728] | -
Acyl-(acyl carrier protein):phosphate acyltransferase (C18:0) | H+ + Octadecanoyl-ACP (n-C18:0ACP) + Phosphate -> Acyl carrier protein + Octadecanoyl-phosphate (n-C18:0) | cytosol | - | acpP [SBO_1969] and plsX [SBO_1973] | -
Acylphosphatase (C18:0) | H2O + Octadecanoyl-phosphate (n-C18:0) -> 2 H+ + Octadecanoate (n-C18:0) + Phosphate | cytosol | - | SBO_2263 | -
2-acyl-glycerophospho-ethanolamine acyltransferase (n-C18:0) | 2-Acyl-sn-glycero-3-phosphoethanolamine (n-C18:0) + ATP + Octadecanoate (n-C18:0) -> AMP + Phosphatidylethanolamine (dioctadecanoyl, n-C18:0) + Diphosphate | cytosol | 2.3.1.40 | aas [SBO_2728] | -
2-acyl-glycerophospho-glycerol acyltransferase (n-C18:0) | 2-Acyl-sn-glycero-3-phosphoglycerol (n-C18:0) + ATP + Octadecanoate (n-C18:0) -> AMP + Phosphatidylglycerol (dioctadecanoyl, n-C18:0) + Diphosphate | cytosol | - | aas [SBO_2728] | -
Acyl-(acyl carrier protein):phosphate acyltransferase (C18:1) | H+ + Cis-octadec-11-enoyl-[acyl-carrier protein] (n-C18:1) + Phosphate -> Acyl carrier protein + Octadecanoyl-phosphate (n-C18:1) | cytosol | - | acpP [SBO_1969] and plsX [SBO_1973] | -
Acylphosphatase (C18:1) | H2O + Octadecanoyl-phosphate (n-C18:1) -> 2 H+ + Octadecenoate (n-C18:1) + Phosphate | cytosol | - | SBO_2263 | -